Reaction: H2O + Arabinogalactan <-> beta-D-Galactose + Arabinogalactan (SABIO-RK)

Bifidobacterium longum: galactan 1,3-beta-galactosidase (EC 3.2.1.145), A0A061M1M5. Source: Bifidobacterium longum subsp. longum Exo-β-1,3-Galactanase, an enzyme for the degradation of type II arabinogalactan (PMID 24837371).
  - H2O + Arabinogalactan => beta-D-Galactose + Arabinogalactan
  - Arabinogalactan + H2O => Arabinogalactan + beta-D-Galactose
Trichoderma reesei: beta-galactosidase (EC 3.2.1.23), bga1 (Q70SY0). Source: Characterization of the bga1-encoded glycoside hydrolase family 35 beta-galactosidase of Hypocrea jecorina with galacto-beta-D-galactanase activity (PMID 17381511).
  - Arabinogalactan + H2O => beta-D-Galactose + Arabinogalactan; rate law Michaelis-Menten; recombinant; pH 5, 30 °C; kcat 4.34 ± 0.58 s^-1, kcat/Km(Arabinogalactan) 0.32 ± 0.06 l g^-1 s^-1, Vmax 3.65e-05 ± 4.88e-06 mol s^-1 g^-1, Km(Arabinogalactan) 13.59 ± 1.87 mg/ml, concentration(unknown compound) 0.001 mg/ml